YML018C (SGD:S000004480)
Organism: Saccharomyces cerevisiae S288C
Type: Gene Ontology causal activity model

Annotated activities:
- YML018C has no recorded molecular function [no data found: GO_REF:0000015]
- YML018C has no recorded biological process [no data found: GO_REF:0000015]
Other statements:
- YML018C (located in fungal-type vacuole membrane) [high throughput direct assay: PMID 14562095]